Terpenoid biosynthesis in Streptosporangium roseum (strain ATCC 12428 / DSM 43021 / JCM 3005 / KCTC 9067 / NCIMB 10171 / NRRL 2505 / NI 9100)

Class: Secondary metabolite biosynthesis

Member: 4-epi-cubebol synthase ((2E,6E)-farnesyl diphosphate cyclizing), gene Sros_6866, UniProt D2B747, EC 4.2.3.170
  (2E,6E)-farnesyl diphosphate + H2O = 4-epi-cubebol + diphosphate [RHEA:54048] PMID:27666571, PMID:27829890
  Cofactors: Mg(2+)
  Evidence for the pathway: curator inference (PMID:27829890)
